Compound: Oxomalonate
KEGG compound C00830
Also called: Oxomalonic acid; Ketomalonic acid; Mesoxalic acid

Properties
- Formula: C3H2O5
- Exact mass: 117.9902
- Mol weight: 118.04

Reactions
- Hydroxymalonate + NAD+ <=> Oxomalonate + NADH + H+ (R02969, EC 1.1.1.167)
- Pyruvate + Aminomalonate <=> L-Alanine + Oxomalonate (R02970, EC 2.6.1.47)

Cross-references
- CAS: 473-90-5
- PubChem: 4088
- PDB-CCD: MAK[PDBj]
- NIKKAJI: J5.957I
